Ortholog: DNA replication protein
KEGG ortholog K02086
Symbol: dnaD

## Pathways
Homologous recombination (map03440)

## Genes in model organisms
Bacillus subtilis subsp. subtilis 168: dnaD
